farnesylcysteine salvage pathway

Organism: Arabidopsis thaliana
Source: AraCyc 15.0

Steps:
1. S-(2E,6E)-farnesyl-L-cysteine + oxygen + H2O => (2E,6E)-farnesal + L-cysteine + hydrogen peroxide (EC 1.8.3.6; RXN-11623)
   enzyme: farnesylcysteine lyase, encoded by FCLY (AT5G63910.1); cofactors: FAD; Km S-(2E,6E)-farnesyl-L-cysteine 45 µM; evidence: experimental, PMID 17425716, 19969520. Note: Recombinant FC lyase had an apparent Vmax of 417 pmol min^-1 mg^-1 [PMID 19969520].
2. H+ + NADPH + (2E,6E)-farnesal => NADP+ + (2E,6E)-farnesol (EC 1.1.1.216; FARNESOL-DEHYDROGENASE-RXN)
   no enzyme is linked to this step in the database
3. (2E,6E)-farnesol + CTP => H+ + (2E,6E)-farnesyl phosphate + CDP (EC 2.7.1; RXN-11625)
   enzyme: farnesol kinase, encoded by AT5G58560.1; evidence: experimental, PMID 21395888
4. (2E,6E)-farnesyl phosphate + CTP => (2E,6E)-farnesyl diphosphate + CDP (EC 2.7.4; RXN-11626)
   no enzyme is linked to this step in the database

Genes (3): FCLY, FOLK, AT3G03350

Identifier: PWY-6577
Synonyms: farnesylcysteine detoxification pathway; (E,E)-farnesyl diphosphate biosynthesis II; all trans-farnesyl diphosphate biosynthesis II; farnesylcysteine from farnesylated protein salvage pathway
Pathway class: All-Trans-Farnesyl-PP-Biosynthesis; Detoxification
Evidence: experimental
References: PMID 9299388, 9606952, 8811180, 17425716, 10557276, 19969520

Summary:
Protein prenylation is an important regulatory modification that can often affect the ability of proteins to interact with membranes or other proteins. Through a series of successive reactions, prenylated proteins typically end up with a C-terminal cysteine residue bearing a farnesylcysteine or geranylgeranylcysteine methyl ester. Therefore, during the process of prenylated protein degradation, S-(2E,6E)-farnesyl-L-cysteine or all-trans-geranylgeranylcysteine are typically released [PMID 17425716, 19969520]. The pathway depicted here shows a way that these isoprenylcysteine compounds can be recycled for further use in the cell while preventing the accumulation of potentially dangerous substances. For instance, free S-(2E,6E)-farnesyl-L-cysteine can cause problems for cells by acting as a competitive inhibitor of regulatory isoprenylcysteine methyltransferases (ICMTs) that modify prenylated proteins [PMID 19969520]. And, 2-trans,-6-trans-farnesol can be toxic at high levels [PMID 10938345]. Meanwhile, (2E,6E)-farnesyl diphosphate is an important compound used for protein prenylation, sterol biosynthesis, and sesquiterpene biosynthesis [PMID 10557276].

Although this pathway has been hypothesized to occur in Arabidopsis thaliana col and other important enzymatic activities associated with the pathway have been detected in Nicotiana tabacum and Ipomoea batatas, there is no direct evidence for all of the enzymes present in the pathway in any one species. It is also unclear what other species this pathway is likely to exist in. Given the widespread occurence of prenylated proteins and biosynthetic pathways that utilize (2E,6E)-farnesyl diphosphate in the plant kingdom, numerous plant species may use this pathway. However, there are alternative mechanisms for metabolizing S-(2E,6E)-farnesyl-L-cysteine and farnesylcysteine methyl esters that depend on the activity of flavin-dependent monooxygenases or cysteine Β-lyases shown to exist in pigs and rats [PMID 8199308, 2318851] which may also exist in some plants. Yeast also certainly generate farnesylated proteins [PMID 1917931], but the fate of S-(2E,6E)-farnesyl-L-cysteine and farnesylcysteine methyl esters in fungi is unknown. Currently, there is no evidence for the existence of this pathway in prokaryotes.

Interestingly, blocks in early steps in this pathway can affect biological processes that depend on protein prenylation. For instance, abscisic acid (ABA)-mediated signaling in Arabidopsis thaliana col involves the targeted methylation of the farnesylcysteine residue on prenylated proteins via isoprenylcysteine methyltransferases (ICMTs). Normal ABA signaling is disrupted when mutants with lowered farnesylcysteine lyase activity have elevated levels of free S-(2E,6E)-farnesyl-L-cysteine that acts as a competitive inhibitor of ICMTs [PMID 17425716, 19969520].
